Pathway figure: Stem cell-related signaling pathways in miR-25 overexpressing LX-2 cells
Paper: Overexpression of miRNA-25-3p inhibits Notch1 signaling and TGF-β-induced collagen expression in hepatic stellate cells. Berit Genz, et al. Sci Rep. 2019;9:8541. PMC6561916, F4
Automatic matches of the figure's words to Homo sapiens gene names (unchecked): PRKCE, NOTCH3, RAB23, PLAU, NOTCH1, FRAT1, GAS1, CXCL12, FBXW2, NCSTN, MAML3, MME, PSEN2, CD44, CDH2, CDC42, PGK1, COL1A1, ADAM17, RBPJ, PRKCI, SMO, JUN, STK36, ADAR, MAML1, CTBP2, RAC1, GSK3B, MYC, RHOA, SMAD4, MAML2, CREBBP, NLK, TUBB, PRKACB, FGFR1, CSNK2A1, CCND2, CSNK1D, GLI1, HDAC1, HPRT1, DVL3, PPARD, MAPK9, CTBP1, CSNK1G1, PPP2CA, FOSL1, CCND3, PRKCZ, FURIN, DTX3, GLI2, PSENEN, BTRC, LFNG, PRKCH, PRKCD, WNT3, NUMBL, DTX2, CSNK1G2, DLL3, FGF1, PPP2R5E, DTX3L, KAT2B, LDLR, OTX2, PPP2R5C, NCOR2, CCNE1, CSNK1E, SNW1, AXIN1

Caption: NanoString mRNA analysis of stem cell-related signaling pathways in miR-25 overexpressing LX-2 cells. (A) Heat map of the mRNA expression ratio of the measured genes in miR-25 vs. control transfected LX-2 cells 24 and 48 h after transfection. Each column represents the average of triplicates per time point (data for each replicate is in Supplementary Data ). Statistical evaluation was carried out with two-way ANOVA corrected for multiple comparisons by false discovery rate (FDR) using two-stage linear step-up procedure of Benjamini, Krieger and Yekutieli (GraphPad® Prism). The q values (FDR) and individual P values are shown in Supplementary Data . The genes shown in the heatmap were statistically different (q < 0.05) between miR-25-transfected cells and control-transfected cells; non-statistically significant differences are marked as n.s. Genes downregulated in miR-25 overexpressing cells are presented in blue, upregulated genes in red. Colour scale represents fold change. String pathway analysis of genes downregulated (B) and upregulated (C) in miR-25 transfected LX-2 cells compared to control cells.
